Usf1 (MGI:MGI:99542)
GO-CAM causal activity model. Organism: Mus musculus.

Annotated activities:
- Usf1 has DNA binding [direct assay: PMID 15466854]
- Usf1 has DNA-binding transcription factor activity [direct assay: PMID 15466854]
- Usf1 acts causally upstream of or within positive regulation of DNA-templated transcription [direct assay: PMID 15466854]
Other statements:
- Usf1 (part of transcription regulator complex) [curator inference: PMID 15466854]